Relations of Homo sapiens GSTM4 in HumanCyc, through Pathway Commons
These relations were computed from reaction records, so a cited paper may support only one of the underlying steps.

GSTM4 catalyses a step that follows the step catalysed by ESD [PMID 4436331, 31589826]; ETHE1 [PMID 19136963, 23144459, 31589826]; GSR [PMID 923580, 947404, 1569062, 4448168, 8182750, 8203914 and 24 more]; GSS [PMID 7646467, 8182750, 8203914, 8331657, 8431482, 9551553 and 21 more]; HAGH [PMID 31589826]; N6AMT1 [PMID 21193388, 31589826]; TRMT112 [PMID 21193388, 31589826]; TST [PMID 25225291, 31589826].